gali (ZFIN:ZDB-GENE-070117-2080)
Organism: Danio rerio
Type: Gene Ontology causal activity model

Annotated activities:
- ZDB-GENE-070117-2080 acts causally upstream of or within central nervous system maturation [PMID 9007242]
- ZDB-GENE-070117-2080 acts causally upstream of or within ventricular system development [PMID 9007242]